# E3 ubiquitin-protein ligase DMA1/2
KEGG ortholog K23787
Symbol: DMA1_2
EC: 2.3.2.27

Functional classification:
* KEGG Orthology (KO) > Brite Hierarchies > Protein families: genetic information processing > Ubiquitin system
* Enzymes > 2. Transferases > 2.3  Acyltransferases > 2.3.2  Aminoacyltransferases > 2.3.2.27  RING-type E3 ubiquitin transferase
* Ubiquitin system > Ubiquitin ligases (E3) > Single Ring-finger type E3 > Other single Ring-finger type E3

Genes in model organisms:
* Saccharomyces cerevisiae (budding yeast): DMA1, DMA2
* Schizosaccharomyces pombe (fission yeast): dma1

Cross-references:
* COG: COG1716

References:
* Bieganowski P et al. Cdc123 and checkpoint forkhead associated with RING proteins control the cell cycle by controlling eIF2gamma abundance. J Biol Chem 279:44656-66 (2004) PMID:15319434
